2-Oxovalerate (cpd03737) in ModelSEED biochemistry

formula C5H7O3, charge -1, mass 115.0; SMILES CCCC(=O)C(=O)[O-]; InChIKey KDVFRMMRZOCFLS-UHFFFAOYSA-M

Synonyms: 2-Oxopentanoate; 2-Oxopentanoic acid; 2-ketopentanoate; 2-ketovalerate; 2-oxopentanoate; a-ketovaleric acid; alpha-Ketovaleric acid; alpha-ketovalerate

KEGG C06255; MetaCyc CPD-3618; ChEBI 28644

Formed in:
- H+ [outside] + 2-Oxovalerate [outside] <=> H+ [inside] + 2-Oxovalerate [inside] (rxn12550)
- 3-Methyl-2-oxobutanoate <=> 2-Oxovalerate (rxn40577)
- H+ + 3-ethyl-2-oxosuccinate => CO2 + 2-Oxovalerate (rxn43937)
- NAD + 3-Ethylmalate <=> NADH + CO2 + 2-Oxovalerate (rxn46241)
- H2O + NAD + L-Norvaline <=> NADH + NH3 + H+ + 2-Oxovalerate (rxn50595)
- H2O + O2 + L-Norvaline => NH3 + H2O2 + 2-Oxovalerate (rxn55016)
Consumed in:
- H2O + Acetyl-CoA + 2-Oxovalerate <=> CoA + H+ + 2-Propylmalate (rxn03432, EC 4.1.3.-)
- Acetyl-CoA + 2-Oxovalerate => CoA + 2-Propylmalate (rxn06844)
- H+ + 2-Oxovalerate => CO2 + Butanal (rxn44504)
- L-Kynurenine + 2-Oxovalerate => H2O + Kynurenate + L-Norvaline (rxn56014)
- L-Kynurenine + 2-Oxovalerate <=> 4-(2-Aminophenyl)-2,4-dioxobutanoate + L-Norvaline (rxn56015)